SynGO synapse annotation of Klhl17
Organism: Rattus norvegicus
Type: Gene Ontology causal activity model
Rationale: Fig.5: "Actinfilin in the postsynaptic density (PSD) preparation" - "Actinfilin also had the same separation profile as PSD95 before the Triton X-100 treatment (Fig. 5,lanes 1-9) and was abundant in the synaptosome fraction (Fig. 5, lane 8). After Triton X-100 treatment, most of the actinfilin, however, was released from the PSD pellet by the detergent treatment that led to only a small fraction of actinfilin presented in the PSD preparation (Fig. 5, lanes 9-13). This result suggests that actinfilin was not the core component of the PSD protein complex." Fig.7: "Immunogold labeling for actinfilin in the cerebellum (A and B) and the hippocampus (C and D). " - " In the cerebellum (Fig.7, A and B) and the hippocampus (Fig. 7, C and D), immunogold labeling for actinfilin was associated most commonly with dendrite cytoplasm. Often the labeling decorated membranous structures on the cytoplasmic side of the plasmic membrane or within the cytoplasm. Substantial labeling was seen in the dendrites of pyramidal cells of the hippocampus and Purkinje cells (Fig. 7 B) of the cerebellum, as well as in interneuron dendrites (Fig. 7 D). Labeling of synapses was variable. In many cases, a moderate postsynaptic labeling was observed, with gold particles associated with membranous cytoplasmic structures as in the dendrites (Fig. 7,B and D), as well as with the postsynaptic density and postsynaptic side of membrane (Fig. 7, C andD)." Note: although localization to the PSD is shown, I did not annotate to this term. This is caused by the interaction of Actinfilin with F-actin and the rather weak interaction with the PSD as shown in Fig.5. I think a term such as 'postsynaptic actin cytoskeleton' would be most acurate, but since the data do not really support this, I have not used this term.. Experimental description: - "Protein fractionation studies were performed using brain homogenates from adult Sprague-Dawley rats as described..." - "Immunogold and Electron Microscopy: The hippocampus and cerebellum of an adult rat were processed..."

Annotated activities:
1. activity of Klhl17 [cell fractionation, electron microscopy, immunodetection assay, qualitative western immunoblotting: PMID 12063253]
   occurs in: postsynapse (part of glutamatergic synapse (part of cerebellum)) [PMID 12063253]
2. activity of Klhl17 [cell fractionation, electron microscopy, immunodetection assay, qualitative western immunoblotting: PMID 12063253]
   occurs in: postsynapse (part of glutamatergic synapse (part of hippocampal formation)) [PMID 12063253]

Gene products: Klhl17